Reaction: NADH (MNXM10) + L-rhamnono-1,4-lactone (MNXM1929) + H(+) (MNXM1) = L-rhamnopyranose (MNXM1364300) + NAD(+) (MNXM8)
Mass and charge balanced.
Compounds:
- NADH (MNXM10; chebi:57945), C21H27N7O14P2, charge -2, SMILES NC(=O)C1=CN([C@@H]2O[C@H](COP(=O)([O-])OP(=O)([O-])OC[C@H]3O[C@@H](N4C=NC5=C4N=CN=C5N)[C@H](O)[C@@H]3O)[C@@H](O)[C@H]2O)C=CC1
- L-rhamnono-1,4-lactone (MNXM1929; chebi:17937), C6H10O5, charge 0, SMILES C[C@H](O)[C@@H]1OC(=O)[C@H](O)[C@@H]1O
- H(+) (MNXM1; mnx:PROTON), H, charge 1, SMILES [H+]
- L-rhamnopyranose (MNXM1364300; chebi:62346), C6H12O5, charge 0, SMILES C[C@@H]1OC(O)[C@H](O)[C@H](O)[C@H]1O
- NAD(+) (MNXM8; chebi:57540), C21H26N7O14P2, charge -1, SMILES NC(=O)C1=CC=C[N+]([C@@H]2O[C@H](COP(=O)([O-])OP(=O)([O-])OC[C@H]3O[C@@H](N4C=NC5=C4N=CN=C5N)[C@H](O)[C@@H]3O)[C@@H](O)[C@H]2O)=C1

The same reaction in each source database:
- KEGG: L-Rhamnose + NAD+ <=> L-Rhamnono-1,4-lactone + NADH + H+

Names: L-rhamnose:NAD+ 1-oxidoreductase; L-rhamnose 1-dehydrogenase [NAD(P)(+)]
EC numbers: 1.1.1.378 (L-rhamnose 1-dehydrogenase [NAD(P)(+)])
Source identifiers: KEGG R10995
MetaNetX MNXR114299
